1 reaction in ModelSEED biochemistry, ordered through shared intermediates.

1. rxn48077 | unnamed reaction | O2 + alpha-Cyclopiazonate + Reduced flavin <=> H2O + H+ + Flavin + 2-oxocyclopiazonate

The MetaCyc pathway above is α-cyclopiazonate detoxification.
Classes: Alkaloid Biosynthesis; Nitrogen-Containing Secondary Compound Biosynthesis; Secondary Metabolite Biosynthesis